Drug: Ethiodized oil I 131 (USAN)
KEGG drug D04083
Also called: Ethiodized oil (131I) (INN); Ethiodol-131 (TN)

Efficacy:
  Antineoplastic, Radioactive agent

Cross-references:
  PubChem: 47206038
